Isoetharine
KEGG drug group DG01234

Class
- Cardiovascular agent
- DG01456  Adrenergic receptor agonist
- DG01455  beta-Adrenergic receptor agonist
- DG01452  beta2-Adrenergic receptor agonist
- DG01951  Catecholamine adrenergic receptor agonist

Members
- D04625  Isoetharine (USP); Isoetarine (INN)
- D02093  Isoetharine hydrochloride (USP)
- D04626  Isoetharine mesylate (USP)

Comment
- ATC code: R03AC07
